Organism: Salmonella schwarzengrund (strain CVM19633)

Sub-pathway: D-xylulose 5-phosphate from L-arabinose (bacterial route)
Step 1 of 3: L-arabinose isomerase, gene araA (SeSA_A0113), UniProt B4TWU8, EC 5.3.1.4
  beta-L-arabinopyranose = L-ribulose [RHEA:14821]
  Cofactors: Mn(2+)
  Function: Catalyzes the conversion of L-arabinose to L-ribulose.
  Evidence for the pathway: by sequence model
Step 2 of 3: Ribulokinase, gene araB (SeSA_A0114), UniProt B4TWU9, EC 2.7.1.16
  D-ribulose + ATP = D-ribulose 5-phosphate + ADP + H(+) [RHEA:17601]
  L-ribulose + ATP = L-ribulose 5-phosphate + ADP + H(+) [RHEA:22072]
  Evidence for the pathway: by sequence model

Pathway: L-arabinose degradation via L-ribulose (carbohydrate degradation) in Salmonella schwarzengrund (strain CVM19633).
